# MOCO_RNA_motif regulon

Organism: Hyphomonas neptunium ATCC 15444
Source: RegPrecise 3
Regulator type: RNA regulatory element
Size: 1 genes in 1 operons
Method: comparative genomics reconstruction; positions are relative to the first gene's start codon

Regulated operons:
- moaA. Element: TTGGAAATTCGCTCC... at -118 (score 79.4). Genes: moaA (HNE_1557): Molybdenum cofactor biosynthesis protein MoaA.

Biological process: Molybdopterin biosynthesis; Molybdenum homeostasis
Effector: Molybdenum
Regulator family: RF01055
Regulog: MOCO_RNA_motif - Rhodobacterales
